Caption: Model for VEGFR and Hippo signaling in angiogenesis/VM. When VEGF binds to its receptor, VEGFR, signaling through PI3K and MAPK is initiated. This leads to the inhibition of MST/LATS and subsequent activation of YAP/TAZ. YAP and TAZ induce ANG-2 and CYR61 expression, leading to enhanced angiogenesis and vasculogenic mimicry in endothelial and tumor cell lines, respectively
Paper: A LATS biosensor screen identifies VEGFR as a regulator of the Hippo pathway in angiogenesis. T. Azad, et al. Nat Commun. 2018;9:1061. PMC5849716, F7
Pathway figure: VEGFR and Hippo signaling in angiogenesis/VM
